Organism: Homo sapiens
Category: Drug Action

## Compounds and other labels in the diagram
Mebendazole

Pathway: Mebendazole Drug Metabolism Action Pathway (PW144756)